UDP-N-acetyl-D-galactosamine + GM3 <=> UDP + G00176
KEGG reaction R06011

Equation
UDP-N-acetyl-D-galactosamine + GM3 <=> UDP + G00176

Enzymes
(EC 2.4.1.-)

Comment
Same as: R04615

Cross-references
RHEA: 13572
